iML1515: Folate Metabolism
Organism: Escherichia coli str. K-12 substr. MG1655
9 reactions and 10 genes.

1. Glycolaldehyde dehydrogenase, EC 1.2.1.21
   Glycolaldehyde + H2O + NAD+ -> Glycolate + 2 H+ + NADH  (cytosol)
   Genes: aldA [b1415]

2. Formyltetrahydrofolate deformylase, EC 3.5.1.10
   10-Formyltetrahydrofolate + H2O -> Formate + H+ + 5,6,7,8-Tetrahydrofolate  (cytosol)
   Genes: purU [b1232]

3. Formate-tetrahydrofolate ligase, EC 6.3.4.3
   ATP + Formate + 5,6,7,8-Tetrahydrofolate -> 10-Formyltetrahydrofolate + ADP + Phosphate  (cytosol)

4. Methenyltetrahydrofolate cyclohydrolase, EC 3.5.4.9, 1.5.1.15
   H2O + 5,10-Methenyltetrahydrofolate <-> 10-Formyltetrahydrofolate + H+  (cytosol)
   Genes: folD [b0529]

5. Glycine Cleavage System, EC 1.4.4.2, 1.8.1.4, 2.1.2.10
   Glycine + NAD+ + 5,6,7,8-Tetrahydrofolate -> CO2 + 5,10-Methylenetetrahydrofolate + NADH + Ammonium  (cytosol)
   Genes: gcvH [b2904] and gcvP [b2903] and lpd [b0116] and gcvT [b2905]

6. Methylenetetrahydrofolate dehydrogenase (NADP), EC 1.5.1.5
   5,10-Methylenetetrahydrofolate + NADP+ <-> 5,10-Methenyltetrahydrofolate + NADPH  (cytosol)
   Genes: folD [b0529]

7. Tetrahydrofolate aminomethyltransferase, EC 2.1.2.10
   H2O + 5,10-Methenyltetrahydrofolate -> 5-Formyltetrahydrofolate + H+  (cytosol)
   Genes: glyA [b2551]

8. Aminomethyltransferase, EC 2.1.2.10
   5-Formyltetrahydrofolate + H+ -> H2O + 5,10-Methenyltetrahydrofolate  (cytosol)
   Genes: fau [b2912]

9. 5,10-methylenetetrahydrofolate reductase (NADH), EC 1.5.1.20
   2 H+ + 5,10-Methylenetetrahydrofolate + NADH -> 5-Methyltetrahydrofolate + NAD+  (cytosol)
   Genes: metF [b3941]